Flavones
Rattus norvegicus, Comparative Toxicogenomics Database, MeSH D047309

Flavones results in decreased expression of protein:
- Bax (PMID 15998571)

Flavones results in increased expression of protein:
- Bcl2 (PMID 15998571)

Interactions in context:
- Flavones inhibits the reaction [Tetrachlorodibenzodioxin binds to AHR protein] (PMID 10101030)
